Organism: Nitrosococcus oceani (strain ATCC 19707 / BCRC 17464 / JCM 30415 / NCIMB 11848 / C-107)

Sub-pathway: GMP from XMP (L-Gln route)
Step 1 of 1: GMP synthase [glutamine-hydrolyzing], gene guaA (Noc_0614), UniProt Q3JDG3, EC 6.3.5.2
  XMP + L-glutamine + ATP + H2O = GMP + L-glutamate + AMP + diphosphate + 2 H(+) [RHEA:11680]
  Evidence for the pathway: by sequence model

Pathway: GMP biosynthesis (purine metabolism) in Nitrosococcus oceani (strain ATCC 19707 / BCRC 17464 / JCM 30415 / NCIMB 11848 / C-107).
